Curated chemical-gene interactions, Comparative Toxicogenomics Database
Organism: Mus musculus

Interactions in context:
- DHCR7 mutant form results in increased abundance of the compound (PMID 16446309)
- Simvastatin inhibits the reaction [DHCR7 mutant form results in increased abundance of the compound] (PMID 16446309)

Effects on cell and tissue processes:
- [Aripiprazole results in decreased cholesterol biosynthetic process] which results in increased abundance of the compound, in Neural Stem Cells, Cell Line, Tumor (PMID 29698737)
- [brexpiprazole results in decreased cholesterol biosynthetic process] which results in increased abundance of the compound, in Neural Stem Cells, Cell Line, Tumor (PMID 29698737)
- [cariprazine metabolite results in decreased cholesterol biosynthetic process] which results in increased abundance of the compound, in Neural Stem Cells, Cell Line, Tumor (PMID 29698737)
- [cariprazine results in decreased cholesterol biosynthetic process] which results in increased abundance of the compound, in Neural Stem Cells, Cell Line, Tumor (PMID 29698737)
- [cariprazine results in decreased cholesterol biosynthetic process] which results in increased abundance of the compound, in Cerebral Cortex (PMID 29698737)
- [trans-1,4-Bis(2-chlorobenzaminomethyl)cyclohexane Dihydrochloride results in decreased cholesterol biosynthetic process] which results in increased abundance of the compound, in Neural Stem Cells, Cell Line, Tumor (PMID 29698737)

Compound: 7-dehydrocholesterol (MeSH C016705)
